PRSS12
Organism: Homo sapiens
Identifier: P56730
Protein name: Neurotrypsin

Regulation collected from pathway and interaction resources:
AR (Androgen receptor) regulates transcription of PRSS12 [HTRIdb; PMID 20610535]
CREB1 (Cyclic AMP-responsive element-binding protein 1) induces transcription of PRSS12 [ExTRI, NTNU.Curated; PMID 24145027]

Intercellular roles and location: ecm, ecm regulator, extracellular, intracellular, secreted, secreted enzyme, secreted peptidase